Organism: Gemmatimonas aurantiaca (strain DSM 14586 / JCM 11422 / NBRC 100505 / T-27)

Sub-pathway: riboflavin from 2-hydroxy-3-oxobutyl phosphate and 5-amino-6-(D-ribitylamino)uracil
Step 1 of 2: 6,7-dimethyl-8-ribityllumazine synthase, gene ribH (GAU_1474), UniProt C1A8F6, EC 2.5.1.78
  (2S)-2-hydroxy-3-oxobutyl phosphate + 5-amino-6-(D-ribitylamino)uracil = 6,7-dimethyl-8-(1-D-ribityl)lumazine + phosphate + 2 H2O + H(+) [RHEA:26152]
  Evidence for the pathway: by sequence model

Pathway: riboflavin biosynthesis (cofactor biosynthesis) in Gemmatimonas aurantiaca (strain DSM 14586 / JCM 11422 / NBRC 100505 / T-27).
